Organism: Homo sapiens
Source: miRTarBase
Content: experimentally tested microRNA to target interactions; genes are those of the organism named

Repressed targets with strong evidence (18):
- CDKN1C (cyclin dependent kinase inhibitor 1C): Luciferase reporter assay, Western blot (site UAAAUUUUGAAAACUGUGCAAUG, UAAAUUUUGAAAACUG); PMID 19544458
- KLF4 (KLF transcription factor 4): Luciferase reporter assay, qRT-PCR, Western blotting; Luciferase reporter assay, qRT-PCR, Western blotting (site UGAAUUGUGUAUUGAUGCAAUAU); PMID 31933825, 31686859
- ITGA6 (integrin subunit alpha 6): Luciferase reporter assay, Western blot (site UGUCUUAAACUAAAUGUGCAAUA, UGUCUUAAACUAAAUUAUAUUAU); PMID 28036265
- PTEN (phosphatase and tensin homolog): Luciferase reporter assay (site AGUUCUAGAAAUUUUGUGCAAUA, AGUUCUAGAAAUUUUGUCGUUUA); Luciferase reporter assay, Western blot (site GUGCAAUA, GACCUUUA); HITS-CLIP, Luciferase reporter assay, westernblotting, qrt-pcr; PMID 24099768, 28337377, 32627866
- DAB2IP (DAB2 interacting protein): Luciferase reporter assay, qRT-PCR, Western blot (site AGACUCUGUGUGGCUGUGCAAUU, AGACUCUGUGGCUCACGUAUU); PMID 27430302
- SLC15A1 (solute carrier family 15 member 1): GFP reporter assay, Luciferase reporter assay, qRT-PCR, Western blot (site gttGTCCAGGCTGGAGTGCAATG); PMID 21030610
- ITGAV (integrin subunit alpha V): Luciferase reporter assay; PMID 26934001
- SNHG14 (small nucleolar RNA host gene 14): Luciferase reporter assay, Western blotting, qRT-PCR, Flow cytometry; PMID 31692034
- PRMT5 (protein arginine methyltransferase 5): Western blot; PMID 18694959
- SMAD7 (SMAD family member 7): Luciferase reporter assay (site CAUUAUUUAUGUAUUGUGCAAUG, CAUUAUUUAUGUAUUGACGUCUG); HITS-CLIP, Luciferase reporter assay, westernblotting, qrt-pcr, microarray; PMID 27100897, 32215042
- RAB23 (RAB23, member RAS oncogene family): Luciferase reporter assay; PMID 27659550
- GSK3B (glycogen synthase kinase 3 beta): Luciferase reporter assay, Mass spectrometry, qRT-PCR, Western blotting (site ACAUAUACAUCGUCGACAGUGCAAUC); PMID 33172926
- NLK (nemo like kinase): Luciferase reporter assay (site CUAAACAAAGAUGGUGCAAUA); Luciferase reporter assay, Western blot (site UACUAAACAAAGAUGGUGCAAUA, UACUAAACAAAGAUGCACGAAUA ); PMID 23416699, 26503628
- TSC1 (TSC complex subunit 1): HITS-CLIP, luciferasereporterassay, westernblotting, qrt-pcr; PMID 31975504
- RECK (reversion inducing cysteine rich protein with kazal motifs): Luciferase reporter assay (site UAUAAAUGUCUUUAAUGCAAUAU, UAUAAAUGUCUUUAAUCCUAAAU); Luciferase reporter assay, Western blot (site UGCAAU, ACGUAU); PMID 24162673, 26993249
- SMAD3 (SMAD family member 3): Immunohistochemistry, In situ hybridization, Luciferase reporter assay, qRT-PCR, Western blot (site AGGCCCAGUGCAUAUGCAAUG, AGGCCCAGUGCAUAAGGAUAG); PMID 23892108
- SOX4 (SRY-box transcription factor 4): HITS-CLIP, PAR-CLIP, luciferasereporterassay, westernblotting, qrt-pcr; PMID 34047469
- DKK3 (dickkopf Wnt signaling pathway inhibitor 3): Luciferase reporter assay, Western blot; PMID 24325785

Weak evidence from CLASH, PMID 23622248 (215):
ABCA3, ABR, ACTN4, ADAT1, AKAP8, ALDOA, AMIGO1, ANKRD52, AP1B1, AP2A2, APOLD1, ARID1B, ARL6IP4, ASF1B, ATP13A1, ATP5MC3, BAG6, BBX, BCKDK, BRD8, CAD, CAMSAP1, CAPN15, CAPRIN1, CCDC22,
CCNQ, CEP152, CISD1, CIT, COPA, COQ8B, CRIM1, CSDE1, CTC1, DDX3X, DENND4A, DEXI, DLST, DNAAF5, DNAJC30, DOCK11, EDF1, EFNB1, EIF2AK1, EIF2B2, EIF3A, ERICH1, EZH2, FAM3C, FASN,
FBN2, FBXO21, FBXO31, FJX1, FKBP4, FLNA, FLNB, FOXN3, G6PD, GATA6, GATAD2A, GLOD4, GNAI2, GNB2, GPR55, GPX1, GRB2, GRHPR, GSS, GSTM3, H2AC17, H2AC20, H2BC7, H4C15, HAGH,
HPS6, HSPA1B, IARS1, IARS2, IFIT3, IGSF8, IK, ILF3, KDM2A, KDM3A, KEAP1, KMT2D, LARS1, LDLR, LTBP3, LTO1, LUC7L3, LYST, MAFK, MAP3K2, MAPK1, MBNL1, MDK, METRN, MEX3B,
MMS19, MPHOSPH10, MRPL39, MRPL53, MRPS23, MSH3, MT-CO1, MTCL2, MYH10, NABP2, NACC2, NCAPD2, NFATC2IP, NIPA2, NONO, NPM1, NUCLEOLIN, OGFR, OR6V1, ORC1, PA2G4, PABPN1, PARK7, PARVG, PCMTD1,
PDIK1L, PFKFB4, PFN1, PGAM1, PHF19, PHF23, PHRF1, PIGO, PIN4, PLA2G12A, PLXND1, POFUT1, POM121, PPIL1, PPP1CB, PRKCSH, PRR5, PRRC2A, PRRC2B, PSMA7, PSMB3, PSMD3, PTBP1, PWP1, PYCR2,
QNG1, RAN, RBBP5, RBM10, RBM14, RBM8A, RERE, REXO2, RNF168, RNF181, RPAP1, RPL3, RPL8, RPLP0, RPS14, RPS28, RPS3A, RPS4X, RRP1, RTKN2, SCAF1, SFPQ, SFXN1, SIN3A, SKI,
SLC25A4, SLC25A5, SLCO4A1, SMAP2, SMARCC2, SMG1, SNRNP70, SPC24, SRP68, SSRP1, STRBP, SUPT5H, SURF6, SYMPK, SYNGAP1, TAF12, TCOF1, TCP11L1, THAP10, TLN1, TMEM115, TNPO2, TPT1, TRAFD1, TSPYL1,
TUBB6, U2AF2, UBE2Q2, UNC5B, UROD, USF1, WARS1, WDR82, XPO5, XPO7, XRCC1, YWHAE, ZBTB48, ZNF282, ZSCAN18

Weak evidence from HITS-CLIP, PMID 19536157 (6):
- G2E3 (G2/M-phase specific E3 ubiquitin protein ligase)
- MED7 (mediator complex subunit 7)
- MRPS16 (mitochondrial ribosomal protein S16)
- MUC21 (mucin 21, cell surface associated)
- OSMR (oncostatin M receptor)
- SHE (Src homology 2 domain containing E)

Weak evidence from HITS-CLIP, PMID 22473208 (211):
ACAA1, ADAM10, ANKIB1, ANP32E, APPL1, ARFGEF2, ATP2A2, ATP2B4, ATP7A, ATXN1, AURKA, BCAT2, BCL2L11, BICD2, BLTP1, BMPR2, BRMS1L, C11orf24, C21orf91, C2orf69, C6orf62, CASD1, CCDC186, CD2AP, CD69,
CDC27, CDC6, CDK16, CFAP263, CIC, CNEP1R1, CNIH1, COG3, CPEB2, CPEB3, CPTP, CREB3L2, DBT, DENND4B, DNAJB12, DNAJB9, DNAJC27, DOCK9, DSTYK, DUS2, DUSP10, DUSP5, DYNLT3, E2F3, EARS2,
EDEM1, EDRF1, EID2B, EPM2AIP1, EVI5, EXOC5, FAM135A, FAM91A1, FAR1, FCHO2, FKBP14, FNDC3B, FOXN2, FXR1, FZD6, G3BP2, GAA, GAN, GATAD2B, GIT2, GLYR1, GOLGA3, GOLGA4, GOLGA8B, GRAMD1B,
GRAMD2B, GXYLT1, HECTD1, HIVEP1, HMGCR, HYCC2, IBTK, ICAM1, IFT22, IKZF2, INSIG1, ITPR1, ITPRID2, JOSD1, KAT2B, KATNIP, KIF1B, KIF5B, KIFBP, KLHDC10, KLHL14, KLHL15, KLHL18, KLHL42, KMT5B,
LAMP2, LHFPL2, MAN2A1, MAST3, MBD2, MCL1, MEF2D, MFN1, MIA3, MORC3, MPP1, MRPL19, MRS2, MTF1, MTMR1, MYLIP, MYO1D, MYO5A, NECAP1, NEMP1, NIBAN1, NOL4L, NPTN, NRAS, NSF,
NUFIP2, NUP43, OTUD3, PAFAH1B1, PBLD, PEAK1, PER2, PHLPP2, PHTF2, PIK3AP1, PIP5K1C, PITPNA, POFUT3, PPCS, PPP1R12C, PPP1R3D, PSMD5, PSME3, PTGER4, PTPRJ, QSER1, RAB7B, RAB8B, RAD21, RBL2,
REV3L, REXO1, RNF103, RNF4, RP2, RPRD2, RRN3, SCAF11, SELENOT, SERTAD2, SERTAD3, SETD5, SGK3, SGPP1, SH3PXD2A, SIK1, SLC10A7, SLC25A16, SLC25A36, SLC37A3, SLC39A6, SLC7A1, SLC7A11, SLC9A1, SMAD6,
SNN, SNX10, SPOCK2, SPRYD4, SRPRA, SYNJ1, TACC1, TECPR2, TENT4A, TENT4B, TENT5A, TESK1, TMEM184B, TMF1, TNPO1, TOB1, TOB2, TRAM2, TRIO, TULP4, UBXN4, UVRAG, VDAC2, VMA21, VPS54,
WRNIP1, XPR1, XRN1, ZDHHC5, ZFC3H1, ZNF17, ZNF224, ZNF430, ZNF492, ZNF721, ZNF98

Weak evidence from HITS-CLIP, PMID 23313552 (8):
ZNF267, PLXNA3, DAND5, PNO1, NARF, MCF2L2, AGMAT, LAX1

Weak evidence from HITS-CLIP, PMID 23706177 (3):
- EIF4EBP1 (eukaryotic translation initiation factor 4E binding protein 1)
- RBM28 (RNA binding motif protein 28)
- PRXL2C (peroxiredoxin like 2C)

Weak evidence from HITS-CLIP, PMID 23824327 (13):
- ALG14 (ALG14 UDP-N-acetylglucosaminyltransferase subunit)
- CCDC171 (coiled-coil domain containing 171)
- ENTHD1 (ENTH domain containing 1)
- ESRP1 (epithelial splicing regulatory protein 1)
- FASLG (Fas ligand)
- FKBP9 (FKBP prolyl isomerase 9)
- ORAI2 (ORAI calcium release-activated calcium modulator 2)
- OTUD7B (OTU deubiquitinase 7B)
- PELP1 (proline, glutamate and leucine rich protein 1)
- POLQ (DNA polymerase theta)
- RBM27 (RNA binding motif protein 27)
- SH2B3 (SH2B adaptor protein 3)
- YIPF4 (Yip1 domain family member 4)

Weak evidence from HITS-CLIP, PMID 27418678 (2):
- ACTC1 (actin alpha cardiac muscle 1)
- TRMT2B (tRNA methyltransferase 2B)

Weak evidence from HITS-CLIP, PMID 28735896 (1):
UQCRFS1

Weak evidence from PAR-CLIP, HITS-CLIP, PMID 21572407 (1):
- LONRF3 (LON peptidase N-terminal domain and ring finger 3)

Weak evidence from PAR-CLIP, PMID 20371350 (15):
ATOX1, BAK1, BMAL2, C5orf24, FMN1, GNAQ, GPBP1L1, HOXA13, NF2, RNF44, SRFBP1, TEF, TLR3, TMEM41A, ZNF277

Weak evidence from PAR-CLIP, PMID 21572407 (59):
- CLN8 (CLN8 transmembrane ER and ERGIC protein)
- MYZAP (myocardial zonula adherens protein)
- PGAM4 (phosphoglycerate mutase family member 4)
- HMGA2 (high mobility group AT-hook 2)
- UCK2 (uridine-cytidine kinase 2)
- FNIP1 (folliculin interacting protein 1)
- KIAA1958 (KIAA1958)
- CDK5R1 (cyclin dependent kinase 5 regulatory subunit 1)
- USP28 (ubiquitin specific peptidase 28)
- ZSCAN12 (zinc finger and SCAN domain containing 12)
- ARF1 (ARF GTPase 1)
- AEN (apoptosis enhancing nuclease)
- SLX4 (SLX4 structure-specific endonuclease subunit)
- MED19 (mediator complex subunit 19)
- TBC1D8 (TBC1 domain family member 8)
- TOR4A (torsin family 4 member A)
- ELOA (elongin A)
- AGBL5 (AGBL carboxypeptidase 5)
- PDZD8 (PDZ domain containing 8)
- ZFYVE21 (zinc finger FYVE-type containing 21)
- KLHL27 (kelch like family member 27)
- BMPR1A (bone morphogenetic protein receptor type 1A)
- SPCS3 (signal peptidase complex subunit 3)
- AKAP10 (A-kinase anchoring protein 10)
- SMARCA5 (SNF2 related chromatin remodeling ATPase 5)
- MED29 (mediator complex subunit 29)
- CIDEC (cell death inducing DFFA like effector c)
- ZNF417 (zinc finger protein 417)
- NUCKS1 (nuclear casein kinase and cyclin dependent kinase substrate 1)
- SZRD1 (SUZ RNA binding domain containing 1)
- AP5Z1 (adaptor related protein complex 5 subunit zeta 1)
- NFYB (nuclear transcription factor Y subunit beta)
- TRIM36 (tripartite motif containing 36)
- SMU1 (SMU1 DNA replication regulator and spliceosomal factor)
- ZNF460 (zinc finger protein 460)
- HOXC8 (homeobox C8)
- CLTA (clathrin light chain A)
- ZNF75A (zinc finger protein 75A)
- NPY4R (neuropeptide Y receptor Y4)
- ZNF695 (zinc finger protein 695)
- MRO (maestro)
- WDR81 (WD repeat domain 81)
- BLTP3A (bridge-like lipid transfer protein family member 3A)
- PAIP1 (poly(A) binding protein interacting protein 1)
- PTGR3 (prostaglandin reductase 3)
- MAP2K4 (mitogen-activated protein kinase kinase 4)
- ZNF598 (zinc finger protein 598, E3 ubiquitin ligase)
- LETM1 (leucine zipper and EF-hand containing transmembrane protein 1)
- PAX9 (paired box 9)
- VPS4B (vacuolar protein sorting 4 homolog B)
- GEMIN2 (gem nuclear organelle associated protein 2)
- GTF2E1 (general transcription factor IIE subunit 1)
- PMEPA1 (prostate transmembrane protein, androgen induced 1)
- PRRG4 (proline rich and Gla domain 4)
- REL (REL proto-oncogene, NF-kB subunit)
- CNNM4 (cyclin and CBS domain divalent metal cation transport mediator 4)
- SESN3 (sestrin 3)
- RAB3D (RAB3D, member RAS oncogene family)
- PPP1R37 (protein phosphatase 1 regulatory subunit 37)

Weak evidence from PAR-CLIP, PMID 22012620 (14):
- GALNT7 (polypeptide N-acetylgalactosaminyltransferase 7)
- SOX11 (SRY-box transcription factor 11)
- GFPT2 (glutamine--fructose-6-phosphate transaminase 2)
- CCSER2 (coiled-coil serine rich protein 2)
- ZNF772 (zinc finger protein 772)
- ZNF24 (zinc finger protein 24)
- EIF4EBP2 (eukaryotic translation initiation factor 4E binding protein 2)
- SLC39A14 (solute carrier family 39 member 14)
- ERGIC2 (ERGIC and golgi 2)
- GRAMD4 (GRAM domain containing 4)
- PTAR1 (protein prenyltransferase alpha subunit repeat containing 1)
- LCOR (ligand dependent nuclear receptor corepressor)
- GULP1 (GULP PTB domain containing engulfment adaptor 1)
- WASL (WASP like actin nucleation promoting factor)

Weak evidence from PAR-CLIP, PMID 22100165 (2):
- PPIC (peptidylprolyl isomerase C)
- FKBP1A (FKBP prolyl isomerase 1A)

Weak evidence from PAR-CLIP, PMID 23446348 (29):
PURG, BCAT1, ZNF264, C1orf35, INCENP, RPL9, GOLGA8J, ZFP62, COX20, GTF2A1, TPPP, BMP8A, CPEB4, CNOT2, ZNF354B, RSBN1, ZNF134, MAP1B, IRGQ, CTDSPL, ASGR2, SLC25A32, MOAP1, GID4, PAWR,
ZIC5, GOLGA8IP, DDIT4, XKR7

Weak evidence from PAR-CLIP, PMID 23592263 (39):
PARD6B OPA3 CYP2C19 TMEM239 MCOLN2 ZNRF3 POFUT4 MDM2 TXLNA FGF2 MRPS21 GOLGA8A MFF PLEKHA1 BAZ2B MKNK2 TAF8 CEP20 PTGES2 GM2A SNRPD1 NLRP9 DDI2 TWF1 ZC3HAV1L
KIAA1586 TNFRSF13C CNOT4 SLC33A1 H3-3B H3-5 CASKIN1 TOR1B ZBTB8B RBFOX2 IL6ST ATF7IP CDC5L EIF1

Weak evidence from PAR-CLIP, PMID 24398324 (6):
UBE2Z, SLC12A5, BCL11B, ABCF2, BTG2, ZDHHC21

Weak evidence from PAR-CLIP, PMID 26701625 (28):
SUPT7L MTMR10 ZNF850 CD226 GUF1 CYTH2 F11R C17orf75 CCNB1 RAD51 LILRA2 AMD1 ARPIN-AP3S2 TSPAN31 ZNF317 CHST1 ITGB8 CD180 RBPJ TIRAP PIK3CD HP1BP3 AP3S2 NUGGC CAPZB
KCNC4 PRPS1 BPTF

Weak evidence from PAR-CLIP, PMID 27292025 (41):
CYP20A1 PCBD2 FLCN RPL24 C1GALT1C1 TANK GCNT3 NKAP ZNF157 ZBTB34 GGCX ZNF607 NCAPG2 CYRIA TATDN3 VHLL PKNOX1 APOBEC3F RLIM OR2A4 ZNF383 STAT2 DYNC1LI2 TMEM33 UGDH
ARGFX SPATS2L RPL23 IFITM1 EIF5A2 SASH1 FBXW2 ZDHHC24 RANBP6 TXNDC15 RBMS2 DENND2C PGPEP1 CARD6 B4GALT7 TMEM44

Weak evidence from TRAP, PMID 24510096 (1):
- MYC (MYC proto-oncogene, bHLH transcription factor)

microRNA: hsa-miR-92b-3p
